MNXR111943: R08398

Reaction: (2E)-geranyl diphosphate = (2E)-geranial
Not balanced or not checked.
Compounds:
- (2E)-geranyl diphosphate (MNXM100; chebi:58057), C10H17O7P2, charge -3, SMILES CC(C)=CCC/C(C)=C/COP(=O)([O-])OP(=O)([O-])[O-]
- (2E)-geranial (MNXM1368412; chebi:16980), C10H16O, charge 0, SMILES CC(C)=CCC/C(C)=C/C=O

The same reaction in each source database:
- KEGG R08398: Geranyl diphosphate <=> Geranial
- ModelSEED rxn11908 (R08398): Geranyldiphosphate = Geranial
